Curated chemical-gene interactions, Comparative Toxicogenomics Database
Organism: Rattus norvegicus

Effects on cell and tissue processes:
- [acetosulfame affects lipid metabolic process] which results in decreased abundance of the compound, in Feces (PMID 35588986)

Compound: cetyl alcohol (MeSH C005031)
